Atp5pb (MGI:MGI:1100495)
GO-CAM causal activity model. Organism: Mus musculus.

Other statements:
- Atp5pb (located in mitochondrial inner membrane) [PMID 12865426]
- Atp5pb (located in mitochondrion (part of brain)) [PMID 14651853]
- Atp5pb (located in mitochondrion (part of heart)) [PMID 14651853]
- Atp5pb (located in mitochondrion (part of liver)) [PMID 14651853]
- Atp5pb (located in mitochondrion (part of metanephros)) [PMID 14651853]
- Atp5pb (located in mitochondrion) [PMID 18614015]